Relations of Homo sapiens OR8D1 in Comparative Toxicogenomics Database, through Pathway Commons

OR8D1 is affected by aflatoxin B1 [PMID 27153756]; benzo[a]pyrene [PMID 27901495]; crocidolite asbestos [PMID 17331233].